Curated chemical-gene interactions, Comparative Toxicogenomics Database
Organism: Rattus

Interactions in context:
- [cafestol co-treated with the compound] results in increased activity of MGMT protein (PMID 12517412)

Compound: kahweol (MeSH C053401)
